MNXR129924: reaction in the MetaNetX namespace

Reaction: SSKQ-N-(2,4-dinitrophenyl)ethylenediamine (MNXM162280) + 2-Aminobenzoyl-NLR (MNXM165817) = 2-Aminobenzoyl-NLRSSKQ-N-(2,4-dinitrophenyl)ethylenediamine (MNXM165818) + H2O (WATER)
Not balanced or not checked.
Compounds:
- SSKQ-N-(2,4-dinitrophenyl)ethylenediamine (MNXM162280; sabiorkM:25604)
- 2-Aminobenzoyl-NLR (MNXM165817; sabiorkM:25694)
- 2-Aminobenzoyl-NLRSSKQ-N-(2,4-dinitrophenyl)ethylenediamine (MNXM165818; sabiorkM:25577)
- H2O (WATER; mnx:WATER), H2O, charge 0, SMILES [H]O[H]
EC numbers: 3.4.21

The same reaction in each source database:
- SABIO-RK 10659: H2O + 2-Aminobenzoyl-NLRSSKQ-N-(2,4-dinitrophenyl)ethylenediamine = SSKQ-N-(2,4-dinitrophenyl)ethylenediamine + 2-Aminobenzoyl-NLR
